3-hydroxy-pentanoyl-[SpnA polyketide synthase] (cpd48488) in ModelSEED biochemistry

formula C19H34N3O10PR2S, charge 0; SMILES *[NH2+][C@@H](COP(=O)([O-])OCC(C)(C)[C@@H](O)C(=O)NCCC(=O)NCCSC(=O)CC(O)CC)C(*)=O

MetaCyc 3-hydroxy-pentanoyl-SpnA

Formed in:
- NADPH + 2 H+ + Malonyl-CoA + propanoyl-[SpnA polyketide synthase] <=> NADP + CoA + CO2 + 3-hydroxy-pentanoyl-[SpnA polyketide synthase] (rxn57576)
Consumed in:
- 2 NADPH + 3 H+ + Malonyl-CoA + 3-hydroxy-pentanoyl-[SpnA polyketide synthase] + a holo [SpnB polyketide synthase] <=> H2O + 2 NADP + CoA + CO2 + 5-hydroxy-heptanoyl-[SpnB polyketide synthase] + a holo [SpnA polyketide synthase] (rxn57854)